MNXR206657: reaction in the MetaNetX namespace

Reaction: 3(S)-hydroxy-4(R),8-dimethyl-nonanoyl-CoA = 4(R),8-dimethyl-trans-2-nonenoyl-CoA + H2O
Mass and charge balanced.
Compounds:
- 3(S)-hydroxy-4(R),8-dimethyl-nonanoyl-CoA (MNXM1560342; vmhM:CE4801), C32H52N7O18P3S, charge -4, SMILES CC(C)CCC[C@H](C)[C@@H](O)CC(=O)SCCN=C([O-])CCN=C([O-])[C@@H](O)C(C)(C)COP(=O)(O)OP(=O)(O)OC[C@@H]1O[C@H](N2C=NC3=C(N)N=CN=C32)[C@@H](O)[C@H]1OP(=O)([O-])[O-]
- 4(R),8-dimethyl-trans-2-nonenoyl-CoA (MNXM744499; vmhM:CE4806), C32H50N7O17P3S, charge -4, SMILES CC(C)CCC[C@H](C)/C=C/C(=O)SCCN=C([O-])CCN=C([O-])[C@@H](O)C(C)(C)COP(=O)(O)OP(=O)(O)OC[C@@H]1O[C@H](N2C=NC3=C(N)N=CN=C32)[C@@H](O)[C@H]1OP(=O)([O-])[O-]
- H2O (WATER; mnx:WATER), H2O, charge 0, SMILES [H]O[H]

The same reaction in each source database:
- VMH RE3192M: Water + 4(R),8-dimethyl-trans-2-nonenoyl-CoA => 3(S)-hydroxy-4(R),8-dimethyl-nonanoyl-CoA
